Left side:
- cordypyrone A: CHEBI:190187; formula C22H28O3, charge 0; SMILES C/C=C/C=C/C=C/CCCCCC/C=C/C=C/c1cc(O)cc(=O)o1
- reduced [NADPH--hemoprotein reductase]: GENERIC:11964; reactive part FMNH2 (CHEBI:57618)
- O2 [dioxygen]: CHEBI:15379; formula O2, charge 0; SMILES O=O
Right side:
- cordypyrone B: CHEBI:190188; formula C22H28O4, charge 0; SMILES O=c1cc(O)cc(/C=C/C=C/CCCCCC/C=C/C=C/C=C/CO)o1
- oxidized [NADPH--hemoprotein reductase]: GENERIC:11965; reactive part FMN (CHEBI:58210)
- H2O [water]: CHEBI:15377; formula H2O, charge 0; SMILES O
- H(+) [hydron]: CHEBI:15378; formula H, charge 1; SMILES [H+]
Reaction SMILES (left to right): C/C=C/C=C/C=C/CCCCCC/C=C/C=C/C1=CC(O)=CC(=O)O1.CC1=C(C)C=C2C(=C1)NC1=C(NC(=O)NC1=O)N2C[C@H](O)[C@H](O)[C@H](O)COP(=O)([O-])[O-].O=O>>O=C1C=C(O)C=C(/C=C/C=C/CCCCCC/C=C/C=C/C=C/CO)O1.CC1=C(C)C=C2C(=C1)/N=C1/C(=O)[N-]C(=O)N=C1N2C[C@H](O)[C@H](O)[C@H](O)COP(=O)([O-])[O-].[H]O[H].[H+]
Status: approved, chemically balanced.

Enzymes curated in Swiss-Prot (1 proteins, 1 organisms):
- Cordyceps militaris (strain CM01) (Caterpillar fungus): milC, Cytochrome P450 monooxygenase milC (G3JUI6; physiological direction left-to-right; experimental; PMID:34548637)

Literature: PMID:34548637

These participants make up RHEA:71079: cordypyrone A + reduced [NADPH--hemoprotein reductase] + O2 = cordypyrone B + oxidized [NADPH--hemoprotein reductase] + H2O + H(+)
